Curated chemical-gene interactions, Comparative Toxicogenomics Database
Organism: Rattus norvegicus

The compound analog results in decreased activity of protein:
- Clcnka (PMID 14694153)

Compound: Stilbenes (MeSH D013267)
